Rosiglitazone
Felis catus, Comparative Toxicogenomics Database, MeSH D000077154

Rosiglitazone results in increased expression of protein:
- CAT, SOD2 (PMID 21212935)

Interactions in context:
- Rosiglitazone inhibits the reaction [Hydrochloric Acid results in decreased expression of CAT protein] (PMID 21212935)
- Rosiglitazone inhibits the reaction [Hydrochloric Acid results in decreased expression of SOD1 protein] (PMID 21212935)
